A KEGG ortholog group

Pathways
* MicroRNAs in cancer (map05206)

Functional classification
* KEGG Orthology (KO) > Brite Hierarchies > Protein families: signaling and cellular processes > Exosome
* KEGG Orthology (KO) > Brite Hierarchies > RNA family > Non-coding RNAs
* Exosome > Exosomal RNA > Exosomal RNA of haemopoietic cells
* Exosome > Exosomal RNA > Exosomal RNA of saliva
* Exosome > Exosomal RNA > Exosomal RNA of other cancer cells
* Non-coding RNAs > Other eukaryotic RNA > Micro RNA

This ortholog is microRNA 27.
KEGG ortholog K17112
Symbol: MIR27

Genes in model organisms
* Homo sapiens (human): MIR27A, MIR27B
* Mus musculus (house mouse): Mir27a, Mir27b
* Rattus norvegicus (rat): Mir27b, Mir27a
* Danio rerio (zebrafish): mir27a, mir27b, dre-mir-27e

References
* Liu G et al. MiR-27a regulates apoptosis in nucleus pulposus cells by targeting PI3K. PLoS One 8:e75251 (2013) PMID:24086481
* Kolachala VL et al. Adenosine 2B receptor expression is post-transcriptionally regulated by microRNA. J Biol Chem 285:18184-90 (2010) PMID:20388705
